Equation: altemicidin + L-isoleucyl-tRNA(Ile) = SB-203207 + tRNA(Ile) + 2 H(+)
Participants:
- altemicidin [altemicidin(1−)]: CHEBI:232089; formula C13H19N4O7S, charge -1; SMILES CN1C=C(C(N)=O)[C@@H]2C[C@H](O)[C@@](NC(=O)CS(N)(=O)=O)(C(=O)[O-])[C@@H]2C1
- L-isoleucyl-tRNA(Ile): GENERIC:9695; reactive part 3'-(L-isoleucyl)adenylyl group (CHEBI:78528)
- SB-203207 [SB-203207(2−)]: CHEBI:232091; formula C19H29N5O8S, charge -2; SMILES CC[C@H](C)[C@H](N)C(=O)[N-]S(=O)(=O)CC(=O)N[C@]1(C(=O)[O-])[C@@H]2CN(C)C=C(C(N)=O)[C@@H]2C[C@@H]1O
- tRNA(Ile): GENERIC:9666; reactive part AMP 3'-end residue (CHEBI:78442)
- 2 x H(+) [hydron]: CHEBI:15378; formula H, charge 1; SMILES [H+]
Reaction SMILES (left to right): [H][C@@]12CN(C)C=C(C(N)=O)[C@]1([H])C[C@H](O)[C@@]2(NC(=O)CS(N)(=O)=O)C(=O)[O-].*P(=O)([O-])OC[C@H]1O[C@@H](N2C=NC3=C(N)N=CN=C32)[C@H](O)[C@@H]1OC(=O)[C@@H]([NH3+])[C@@H](C)CC>>[H][C@@]12CN(C)C=C(C(N)=O)[C@]1([H])C[C@H](O)[C@@]2(NC(=O)CS(=O)(=O)[N-]C(=O)[C@@H](N)[C@@H](C)CC)C(=O)[O-].*P(=O)([O-])OC[C@H]1O[C@@H](N2C=NC3=C(N)N=CN=C32)[C@H](O)[C@@H]1O.[H+].[H+]
Status: approved, chemically balanced.

Enzymes curated in Swiss-Prot (1 proteins, 1 organisms):
- Streptomyces sp: sbzA (P0DY31; physiological direction left-to-right; experimental; PMID:30643149)

Literature: PMID:30643149

Enzyme classification: EC 2.3.2.39, altemicidin L-isoleucyltransferase
Cross-references: MetaCyc RXN-24598; KEGG R13433
Rhea entry RHEA:82255.
